Purine Biosynthesis in Thermotoga maritima MSB8
Subsystem of OptFlux repository model iTZ479, a genome-scale metabolic model of Thermotoga maritima MSB8. It holds 13 reactions and 14 genes.

1. adenylosuccinate synthase (ADSS), EC 6.3.4.4
   L-Aspartate + GTP + IMP -> N6-(1,2-Dicarboxyethyl)-AMP + GDP + 2 H+ + Phosphate  (cytoplasm)
   Genes: TM_1096

2. adenylsuccinate lyase (ADSL1r), EC 4.3.2.2
   N6-(1,2-Dicarboxyethyl)-AMP <-> AMP + Fumarate  (cytoplasm)
   Genes: TM_1095

3. adenylosuccinate lyase (ADSL2r), EC 4.3.2.2
   (S)-2-[5-Amino-1-(5-phospho-D-ribosyl)imidazole-4-carboxamido]succinate <-> 5-Amino-1-(5-Phospho-D-ribosyl)imidazole-4-carboxamide + Fumarate  (cytoplasm)
   Genes: TM_1095

4. phosphoribosylaminoimidazolecarboxamide formyltransferase (AICARTi)
   10-Formyltetrahydrofolate + 5-Amino-1-(5-Phospho-D-ribosyl)imidazole-4-carboxamide -> 5-Formamido-1-(5-phospho-D-ribosyl)imidazole-4-carboxamide + 5,6,7,8-Tetrahydrofolate  (cytoplasm)
   Genes: TM_1249

5. IMP cyclohydrolase (IMPC), EC 2.1.2.3, 3.5.4.10
   H2O + IMP <-> 5-Formamido-1-(5-phospho-D-ribosyl)imidazole-4-carboxamide  (cytoplasm)
   Genes: TM_1249

6. phosphoribosylpyrophosphate synthetase (PRPPS), EC 2.7.6.1
   ATP + alpha-D-Ribose 5-phosphate <-> AMP + H+ + 5-Phospho-alpha-D-ribose 1-diphosphate  (cytoplasm)
   Genes: TM_1628

7. glutamine phosphoribosyldiphosphate amidotransferase (GLUPRT), EC 2.4.2.14
   L-Glutamine + H2O + 5-Phospho-alpha-D-ribose 1-diphosphate -> L-Glutamate + Diphosphate + 5-Phospho-beta-D-ribosylamine  (cytoplasm)
   Genes: TM_1247

8. phosphoribosylglycinamide synthetase (PRAGS)
   ATP + Glycine + 5-Phospho-beta-D-ribosylamine -> ADP + N1-(5-Phospho-D-ribosyl)glycinamide + H+ + Phosphate  (cytoplasm)
   Genes: TM_1250

9. phosphoribosylglycinamide formyltransferase, irreversible (GARFTi)
   10-Formyltetrahydrofolate + N1-(5-Phospho-D-ribosyl)glycinamide -> N2-Formyl-N1-(5-phospho-D-ribosyl)glycinamide + H+ + 5,6,7,8-Tetrahydrofolate  (cytoplasm)
   Genes: TM_1248

10. phosphoribosylformylglycinamidine synthase (PRFGS), EC 6.3.5.3
   ATP + N2-Formyl-N1-(5-phospho-D-ribosyl)glycinamide + L-Glutamine + H2O -> ADP + 2-(Formamido)-N1-(5-phospho-D-ribosyl)acetamidine + L-Glutamate + H+ + Phosphate  (cytoplasm)
   Genes: TM_1246 and TM_1245 and TM_1244

11. phosphoribosylaminoimidazole synthase (PRAIS), EC 6.3.3.1
   ATP + 2-(Formamido)-N1-(5-phospho-D-ribosyl)acetamidine -> ADP + 5-amino-1-(5-phospho-D-ribosyl)imidazole + 2 H+ + Phosphate  (cytoplasm)
   Genes: TM_1251

12. phosphoribosylaminoimidazole carboxylase (AIRCr), EC 4.1.1.21
   5-amino-1-(5-phospho-D-ribosyl)imidazole + CO2 <-> 5-amino-1-(5-phospho-D-ribosyl)imidazole-4-carboxylate + H+  (cytoplasm)
   Genes: TM_0446 and TM_0447

13. phosphoribosylaminoimidazolesuccinocarboxamide synthase (PRASCS)
   5-amino-1-(5-phospho-D-ribosyl)imidazole-4-carboxylate + L-Aspartate + ATP <-> (S)-2-[5-Amino-1-(5-phospho-D-ribosyl)imidazole-4-carboxamido]succinate + ADP + H+ + Phosphate  (cytoplasm)
   Genes: TM_1243

Genes: TM_1095, TM_1096, TM_1249, TM_0446, TM_0447, TM_1248, TM_1247, TM_1250, TM_1251, TM_1243, TM_1246, TM_1245, TM_1244, TM_1628